RAB18 (Homo sapiens): relations recorded in Comparative Toxicogenomics Database
This database curates links between chemicals and genes. Its gene-to-gene pairs are inferred by rule, often only because both genes are linked to the same chemical, so the cited papers may not show a direct effect.

RAB18 has its expression controlled by ESR2 [PMID 20884965]; INS [PMID 28628672]; NOG [PMID 27188386]; TNF [PMID 30547786].
RAB18 is affected by 2,4,6-tribromophenol [PMID 31675489]; 2,4-dibromophenyl 2,4,6-tribromophenyl ether [PMID 31675489]; 3,3',5,5'-tetrabromobisphenol A [PMID 31675489]; 3-isobutyl-1-methyl-7H-xanthine [PMID 28628672]; 4,4'-sulfonyldiphenol [PMID 28628672, 34186270]; CGP 52608 [PMID 28238834]; CH-223191 [PMID 28655636]; FR900359 [PMID 37730182]; Gold [PMID 25523186]; aflatoxin B1 [PMID 27153756]; benzo[a]pyrene [PMID 27901495]; benzo[a]pyrene diol epoxide I [PMID 19150397]; bisphenol A [PMID 28628672, 31675489, 34186270]; bisphenol F [PMID 34186270]; copper(II) sulfate [PMID 19549813]; cyclosporin A [PMID 20106945]; decabromodiphenyl ether [PMID 31675489]; deoxynivalenol [PMID 33890134]; dexamethasone [PMID 28628672]; dicrotophos [PMID 28302478]; dorsomorphin [PMID 27188386]; doxorubicin [PMID 29803840]; entinostat [PMID 26272509, 27188386]; genistein [PMID 20884965]; hexadecanoic acid [PMID 30547786].
RAB18 is affected by indometacin [PMID 28628672]; ivermectin [PMID 32959892]; methyl methanesulfonate [PMID 23649840]; oleic acid [PMID 30547786]; paracetamol [PMID 21420995]; phenobarbital [PMID 19159669]; phenylmercury acetate [PMID 26272509, 27188386]; trichostatin A [PMID 24935251]; valproic acid [PMID 23179753, 26272509, 27188386, 28001369, 29154799].
RAB18 is in a complex with RORA.